# ATP binding cassette, subfamily A (ABC1), member 13
KEGG ortholog K05647
Symbol: ABCA13

## Pathways
- ABC transporters (map02010)

## Functional classification
- KEGG Orthology (KO) > Brite Hierarchies > Protein families: signaling and cellular processes > Transporters
- Transporters > ABC transporters, eukaryotic type > ABCA (ABC1) subfamily > ABCA1, 2, 3, 4, 7, 12, 13 subgroups

## Genes in model organisms
- Homo sapiens (human): ABCA13
- Mus musculus (house mouse): Abca13
- Rattus norvegicus (rat): Abca13

## Cross-references
- TC: 3.A.1.211
